ANK3
Organism: Homo sapiens
Identifier: Q12955
Protein name: Ankyrin-3

Regulation collected from pathway and interaction resources:
CHL1 (Neural cell adhesion molecule L1-like protein) activates ANK3 [SIGNOR; PMID 7961622]
ELAVL3 (ELAV-like protein 3) inhibits ANK3 [SIGNOR; PMID 29614249]
GLDN (Gliomedin) activates ANK3 [SIGNOR; PMID 19840192]
HNF4A (Hepatocyte nuclear factor 4-alpha) acts on ANK3 [SPIKE; PMID 18163890]
NFASC (Neurofascin) activates ANK3 [SIGNOR; PMID 7961622]
NRCAM (Neuronal cell adhesion molecule) activates ANK3 [SIGNOR; PMID 7961622]
FOXP3 (Forkhead box protein P3) regulates transcription of ANK3 [HTRIdb; PMID 20554955]
Transcription factors without a cited paper, each regulates transcription of ANK3: HNF4A [PAZAR, ReMap, TFe, DoRothEA confidence A]
Small molecules without a cited paper, each acts on ANK3: 60953 [CancerDrugsDB]
Binding partners, no direction known: AP3B1 [DIP, Lit-BM-17; PMID 19934039]; MAPK6 [SPIKE; PMID 20936779]; SMAD2 [HINT, HPRD, Lit-BM-17, SPIKE; PMID 20195357, 15231748]; SMAD3 [HPRD, SPIKE; PMID 15231748]; VASP [ELM, LMPID; PMID 9312002]

Intercellular roles and location: intracellular, ion channel, plasma membrane, tight junction, transporter